Caption: The pathway of Tet(O)-mediated tetracycline release is illustrated by cryo-EM reconstructions of ribosomes in various functional states (, ). The natural elongation cycle is represented by reactions a to e, such that if the ribosome is in the posttranslocational state (POST), a ternary complex of EF-Tu-aa-tRNA-GTP can decode the codon presented on the mRNA in the A site (reaction a). After correct codon-anticodon interaction, the GTPase activity of EF-Tu is triggered and the aa-tRNA is accommodated into the A site (reaction b), yielding a pretranslocational ribosome (PRE). After accommodation, the amino group of the A site-bound aa-tRNA attacks the ester bond of the P site-bound peptidyl-tRNA, thereby forming a peptide bond in a reaction called peptidyl transfer (reaction c). Following peptide bond formation, EF-G binds to the ribosome and promotes translocation of the tRNAs from the A and P sites to the P and E sites (reactions d and e), thus completing a single cycle and returning the ribosome to a POST state. Upon tetracycline binding (reaction f), the ribosome allegedly enters a nonproductive cycle illustrated by reactions i and j (). In this cycle, the ternary complex repeatedly tries to bind aa-tRNA to the A site but fails. Tet(O) is able to rescue the ribosome from this nonproductive cycle by releasing tetracycline from its binding site on the 30S subunit (reaction g). After promoting the release of tetracycline, Tet(O) hydrolyzes its bound GTP and disassociates from the ribosome (reaction h), thereby returning the ribosome to the elongation cycle (reactions a to e). This figure has been reproduced from references and with permission of the publishers.
Paper: Ribosomal Protection Proteins and Their Mechanism of Tetracycline Resistance. Sean R. Connell, et al. Antimicrob Agents Chemother. 2003 Dec;47(12):3675-3681. PMC296194, F1
Pathway figure: The pathway of Tet(O)-mediated tetracycline release is illustrated by cryo-EM reconstructions of ribosomes in various functional states (, )
